Pathway: 1,4-dihydroxy-2-naphthoate biosynthesis
Organism: Staphylococcus epidermidis (strain ATCC 35984 / DSM 28319 / BCRC 17069 / CCUG 31568 / BM 3577 / RP62A)

Class: Quinol/quinone metabolism

Sub-pathway: 1,4-dihydroxy-2-naphthoate from chorismate
Step 2 of 7: 2-succinyl-5-enolpyruvyl-6-hydroxy-3-cyclohexene-1-carboxylate synthase, gene menD (SERP0630), UniProt Q5HQC5, EC 2.2.1.9
  isochorismate + 2-oxoglutarate + H(+) = 5-enolpyruvoyl-6-hydroxy-2-succinyl-cyclohex-3-ene-1-carboxylate + CO2 [RHEA:25593]
  Cofactors: Mg(2+), Mn(2+), thiamine diphosphate
  Evidence for the pathway: by sequence model
Step 5 of 7: 2-succinylbenzoate--CoA ligase, gene menE (SERP1358), UniProt Q5HNB2, EC 6.2.1.26
  2-succinylbenzoate + ATP + CoA = 2-succinylbenzoyl-CoA + AMP + diphosphate [RHEA:17009]
  Evidence for the pathway: by sequence model
Step 6 of 7: 1,4-dihydroxy-2-naphthoyl-CoA synthase, gene menB (SERP0632), UniProt Q5HQC3, EC 4.1.3.36
  2-succinylbenzoyl-CoA + H(+) = 1,4-dihydroxy-2-naphthoyl-CoA + H2O [RHEA:26562]
  Cofactors: hydrogencarbonate
  Function: Converts o-succinylbenzoyl-CoA (OSB-CoA) to 1,4-dihydroxy-2-naphthoyl-CoA (DHNA-CoA).
  Evidence for the pathway: by sequence model
